RNA modification
Bacteria and Archaea, COG database 2024

Orthologous groups:
- TadA: tRNA(Arg) A34 adenosine deaminase TadA (COG0590; category translation, ribosomal structure and biogenesis; PDB 2A8N)
